pre-leporin C (cpd47103) in ModelSEED biochemistry

formula C22H27NO3, charge 0, mass 353.46; SMILES C/C=C/C=C/CCC[C@@H](C)C(O)c1c(O)[nH]cc(-c2ccccc2)c1=O; InChIKey DNOISWJNKBCDIP-FZXANCPKSA-N

Synonyms: 4-hydroxy-3-[(2R,6E,8E)-1-hydroxy-2-methyldeca-6,8-dien-1-yl]-5-phenyl-1H-pyridin-2-one

MetaCyc CPD-25619

Consumed in:
- NADP + pre-leporin C <=> NADPH + 2 H+ + 4-hydroxy-3-[(2R,6E,8E)-2-methyldeca-6,8-dienoyl]-5-phenyl-1H-pyridin-2-one (rxn59871)
- pre-leporin C => H2O + leporin C (rxn60023)